# Slc6a8
Organism: Mus musculus
Protein name: Sodium- and chloride-dependent creatine transporter 1

Ligands in cell-cell communication lists:
gamma-Aminobutyric acid: listed by MEBOCOST; metabolite transporter